Pathway figure: Simplified view of the InsP synthesis and degradation pathway
Paper: Can Inositol Pyrophosphates Inform Strategies for Developing Low Phytate Crops?. Catherine Freed, et al. Plants (Basel). 2020 Jan;9(1):115. PMC7020182, Figure 3
Text mining of the figure suggests these Homo sapiens genes: INS

Caption: A simplified view of the InsP synthesis and degradation pathway. InsP synthesis starts in the Loewus Pathway (tan), where InsP is synthesized from Glucose-6-Phosphate (G6P). InsPs are synthesized through the Lipid-Dependent (pink) or Lipid-Independent (yellow) pathways. PP-InsPs in plants are synthesized from InsP6 (purple). The enzymes involved in the pathway are discussed throughout the review.
